Pimelate (cpd01727) in ModelSEED biochemistry

formula C7H10O4, charge -2, mass 158.0; SMILES O=C([O-])CCCCCC(=O)[O-]; InChIKey WLJVNTCWHIRURA-UHFFFAOYSA-L

Synonyms: 6-Carboxyhexanoate; 6-carboxyhexanoate; Heptanedioic acid; Pimelic acid; heptanedioate; pimelic acid

KEGG C02656; MetaCyc CPD-205; ChEBI 36165; BiGG pime

Formed in:
- Pimelate [outside] <=> Pimelate [inside] (rxn10979)
- H+ [outside] + Pimelate [third compartment] <=> H+ [inside] + Pimelate [inside] (rxn12403)
Consumed in:
- ATP + CoA + Pimelate <=> PPi + AMP + Pimeloyl-CoA (rxn02296, EC 6.2.1.14)
- 3 O2 + Pimelate => 2 H2O + Pyruvate + Oxaloacetate + H+ (rxn10008)